EC 4.1.3.4: hydroxymethylglutaryl-CoA lyase (BRENDA) (part 1 of 2)
Reaction: (S)-3-hydroxy-3-methylglutaryl-CoA = acetyl-CoA + acetoacetate
Class: Lyases > Carbon-carbon lyases > Oxo-acid-lyases
Synonyms: 3-hydroxy-3-methylglutarate-CoA lyase, 3-Hydroxy-3-methylglutaryl CoA cleaving enzyme, 3-hydroxy-3-methylglutaryl CoA lyase, 3-Hydroxy-3-methylglutaryl coenzyme A lyase, 3-Hydroxy-3-methylglutaryl-CoA lyase, 3-hydroxy-3-methylglutaryl-CoA lyase-like protein, 3-hydroxy-3-methylglutaryl-coenzyme A lyase, 3-hydroxy-methylglutaryl coenzyme A lyase, HCL1, HL, HMG CoA cleavage enzyme, HMG CoA lyase, HMG-CoA lyase, HMGCL, HMGCLL1, HMGL, Hydroxymethylglutaryl coenzyme A lyase, Hydroxymethylglutaryl coenzyme A-cleaving enzyme, LiuE protein
KEGG pathways: Biosynthesis of secondary metabolites; Butanoate metabolism; Geraniol degradation; Valine, leucine and isoleucine degradation
MetaCyc pathways: L-leucine degradation I; cis-geranyl-CoA degradation; ketogenesis; mevalonate degradation
BRENDA pathways: leucine metabolism

Aragon, J.J.; Lowenstein, J.M. A survey of enzymes which generate or use acetoacetyl thioesters in rat liver (1983), J. Biol. Chem., 258, 4725-4733.
Organisms: Rattus norvegicus
Protein: rat
Natural substrates and products: (S)-3-Hydroxy-3-methylglutaryl-CoA -> ? (acetoacetate as fuel for extrahepatic tissues, involved in mevalonate synthesis)
Localisation: cytoplasm (13% of activity); mitochondrion (87% of activity)
Source tissue: liver
pH optimum: 7.4 (enzyme assay at)

Kramer, P.R.; Miziorko, H.M. 3-Hydroxy-3-methylglutaryl-CoA lyase: catalysis of acetyl coenzyme A enolization (1983), Biochemistry, 22, 2353-2357.
Organisms: Anas sp.
Protein: duck
Substrates and products: (S)-3-Hydroxy-3-methylglutaryl-CoA -> Acetyl-CoA + acetoacetate (mechanism); Acetyl-CoA -> ? (enolization)
Metals and ions: Mg2+ (possibly involved in coordination of the thioesther carbonyl during catalysis, also stimulates acetyl-CoA enolization)
Inhibitors (-): 3-hydroxyglutaryl-CoA (Ki: 0.05 mM, Ki of acetyl-CoA enolization: 0.095 mM); S-(4-carboxy-3hydroxyisoamyl)-CoA (Ki: 0.08 mM)
Ki: 0.05 mM for 3-hydroxyglutaryl-CoA; 0.08 mM for S-(4-carboxy-3hydroxyisoamyl)-CoA
Source tissue: liver

Kramer, P.R.; Miziorko, H.M. Purification and characterization of avian liver 3-hydroxy-3-methylglutaryl coenzyme A lyase (1980), J. Biol. Chem., 255, 11023-11028.
Organisms: Anas sp.
Protein: duck
Substrates and products: (S)-3-Hydroxy-3-methylglutaryl-CoA -> Acetyl-CoA + acetoacetate; 3-hydroxy-3-methylglutaryl-CoA -> acetoacetate + acetyl-CoA
Metals and ions: Ca2+ (22% activation at 0.1 mM); Cu2+ (37% activation at 0.1 mM); Mg2+ (330% activation at 0.1 mM); Mn2+ (290% activation at 0.1 mM)
Activators (+): thiols
KM: 0.008 mM for hydroxymethylglutaryl-CoA
kcat: 158 s-1 for (S)-3-hydroxy-3-methylglutaryl-CoA
Specific activity: 351 µmol/min/mg
Localisation: mitochondrion (matrix)
Source tissue: liver
Subunits: dimer (2 * 27000, SDS-PAGE)
Molecular weight: 27000 Da (2 * 27000, SDS-PAGE); 49000 Da (gel filtration)
pH optimum: 8.9
pH range: 8-9
Temperature optimum: 30 °C (enzyme assay at)
Storage: -20°C,Tris-HCl buffer, pH 7.1, 30% glycerol, 1 mM dithiothreitol, 6 weeks
Purification: partial

Zammit, V.A. Localization of 3-hydroxy-3-methylglutaryl-CoA lyase and 3-oxo acid CoA-transferase in liver of three species of ruminants (1980), Biochem. Soc. Trans., 8, 543-544.
Organisms: Capra hircus, Ovis aries
Protein: goat [Capra hircus]; sheep [Ovis aries]
Specific activity: activities per g freshweight in mitochondrial and cytosolic fractions [Ovis aries, Capra hircus]
Localisation: mitochondrion [Ovis aries, Capra hircus]
Source tissue: liver [Ovis aries, Capra hircus]

Clinkenbeard, K.D.; Reed, W.D.; Mooney, R.A.; Lane, M.D. Intracellular localization of the 3-hydroxy-3-methylglutaryl coenzyme a cycle enzymes in liver (1975), J. Biol. Chem., 250, 3108-3116.
Organisms: Gallus gallus, Rattus norvegicus
Protein: chicken [Gallus gallus]; rat [Rattus norvegicus]
Natural substrates and products: (S)-3-Hydroxy-3-methylglutaryl-CoA -> ? (involved in ketogenesis, leucine catabolism) [Gallus gallus, Rattus norvegicus]
Specific activity: organ-specific activities per unit freshweight [Gallus gallus]
Localisation: mitochondrion (matrix) [Gallus gallus, Rattus norvegicus]; mitochondrion (exclusively) [Gallus gallus, Rattus norvegicus]
Source tissue: brain [Gallus gallus]; heart [Gallus gallus]; ileum (low activity) [Gallus gallus]; kidney [Gallus gallus]; liver [Gallus gallus, Rattus norvegicus]; muscle (low activity) [Gallus gallus]
pH optimum: 8.4 (enzyme assay at) [Gallus gallus]
Temperature optimum: 30 °C (enzyme assay at) [Gallus gallus]

Messner, B.; Eggerer, H.; Cornforth, J.W.; Mallaby, R. Substrate stereochemistry of the hydroxymethylglutaryl-CoA lyase and methylglutaconyl-CoA hydratase reactions (1975), Eur. J. Biochem., 53, 255-264.
Organisms: Bos taurus
Protein: bovine
Reaction and mechanism: (S)-3-Hydroxy-3-methylglutaryl-CoA = acetyl-CoA + acetoacetate (enzyme is stereospecific and proceeds with inversion of configuration)
Natural substrates and products: (S)-3-Hydroxy-3-methylglutaryl-CoA -> ? (leucine catabolism)
Specific activity: 1.3 µmol/min/mg
Source tissue: liver

Narasimhan, C.; Roberts, J.R.; Miziorko, H.M. Pseudomonas mevalonii 3-hydroxy-3-methylglutaryl-CoA lyase: testing the function of the active site cysteine by site-directed mutation (1995), Biochemistry, 34, 9930-9935.
Organisms: Pseudomonas mevalonii
Protein: recombinant wild-type enzyme and C237 mutants
Reaction and mechanism: (S)-3-Hydroxy-3-methylglutaryl-CoA = acetyl-CoA + acetoacetate (C237 is crucial for catalysis)
Substrates and products: 3-hydroxy-3-methylglutaryl-CoA -> acetoacetate + acetyl-CoA
Inhibitors (-): 2-butynoyl-CoA (active-site inhibition, only recombinant wild-type, not C237 mutants, indication of active-site directed mutagenesis)
KM: 0.02 mM for hydroxymethylglutaryl-CoA (wild-type); 0.053 mM for hydroxymethylglutaryl-CoA (C237A mutant)
Specific activity: 0.0018-0.11 µmol/min/mg (C237 mutants); 80 µmol/min/mg (wild-type)
Cloning: expressed in Escherichia coli

Bachhawat, B.K.; Robinson, W.G.; Coon, M.J. The enzymatic cleavage of beta-hydroxy-beta-methylglutaryl coenzyme A to acetoacetate and acetyl coenzyme A (1955), J. Biol. Chem., 216, 727-736.
Organisms: Columba livia, Sus scrofa
Protein: pigeon [Columba livia]; pig [Sus scrofa]
Substrates and products: (S)-3-Hydroxy-3-methylglutaryl-CoA -> Acetyl-CoA + acetoacetate (stereochemistry) [Sus scrofa, Columba livia]
Metals and ions: Mg2+ (required, can be substituted by Mn2+) [Sus scrofa, Columba livia]; Mn2+ (required, can be substituted by Mg2+) [Sus scrofa, Columba livia]
Activators (+): thiols (required, e.g. cysteine) [Sus scrofa, Columba livia]
Inhibitors (-): EDTA [Columba livia, Sus scrofa]; Thiomalic acid [Sus scrofa]
Specific activity: tissue distribution of activities [Sus scrofa]; 7 µmol/min/mg [Sus scrofa]
Source tissue: heart [Sus scrofa]; kidney [Sus scrofa]; liver [Sus scrofa, Columba livia]
pH optimum: 7.4 (enzyme assay at) [Columba livia]; 10 [Sus scrofa]
pH range: 7.4-10.5 [Sus scrofa]
Temperature optimum: 37 °C (enzyme assay at) [Sus scrofa, Columba livia]
Storage: -20°C, Tris-HCl buffer, pH7.4, 1 mM cysteine, several months [Sus scrofa]

Wysocki, S.J.; Haehnel, R. 3-Hydroxy-3-methylglutaryl-coenzyme A lyase deficiency: a review (1986), J. Inherit. Metab. Dis., 9, 225-233.
Organisms: Homo sapiens
Natural substrates and products: (S)-3-Hydroxy-3-methylglutaryl-CoA -> ? (involved in ketogenesis, leucine catabolism)
Application: medicine (3-hydroxy-3-methylglutaryl-coenzyme A lyase deficiency may cause hypoglycaemia which can lead to death)

Ashmarina, L.I.; Robert, M.F.; Elsliger, M.A.; Mitchell, G.A. Characterization of the hydroxymethylglutaryl-CoA lyase precursor, a protein targeted to peroxisomes and mitochondria (1996), Biochem. J., 315, 71-75.
Organisms: Homo sapiens
Protein: human, mitochondrial and peroxisomal enzyme
Substrates and products: 3-hydroxy-3-methylglutaryl-CoA -> acetoacetate + acetyl-CoA
KM: 0.0448 mM for hydroxymethylglutaryl-CoA (both isoenzymes)
kcat: 0.105 s-1 for (S)-3-hydroxy-3-methylglutaryl-CoA (peroxisomal enzyme); 0.127 s-1 for (S)-3-hydroxy-3-methylglutaryl-CoA (mitochondrial enzyme)
Specific activity: 220 µmol/min/mg (peroxisomal enzyme); 249 µmol/min/mg (mitochondrial enzyme)
Localisation: peroxisome (enzyme differs from mitochondrial enzyme according to immunoreactivity and other properties, mitochondrial leader sequence influences quaternary structure)
Subunits: dimer (2 * 32000, mitochondrial enzyme, SDS-PAGE); monomer (1 * 34500, peroxisomal enzyme, SDS-PAGE)
Molecular weight: 32000 Da (2 * 32000, mitochondrial enzyme, SDS-PAGE); 34100 Da (peroxisomal enzyme, gel filtration); 34500 Da (1 * 34500, peroxisomal enzyme, SDS-PAGE); 65000 Da (mitochondrial enzyme, gel filtration)
pH optimum: 9-9.5 (both isoenzymes)
Cloning: expressed in Escherichia coli; mitochondrial and peroxisomal enzyme
Purification: mitochondrial and peroxisomal enzyme

Hruz, P.W.; Miziorko, H.M. Avian 3-hydroxy-3-methylglutaryl-CoA lyase: sensitivity of enzyme activity to thiol/disulfide exchange and identification of proximal reactive cysteines (1992), Protein Sci., 1, 1144-1153.
Organisms: Gallus gallus, Tetrahymena pyriformis
Protein: chicken [Gallus gallus]
Reaction and mechanism: (S)-3-Hydroxy-3-methylglutaryl-CoA = acetyl-CoA + acetoacetate (identification of reactive cysteines, possibly regulatory mechanism via thiol/disulfide exchange) [Gallus gallus]
Inhibitors (-): 2-butynoyl-CoA (sensitivity to inactivation depends on redox state of enzyme, Kinact: 0.22 min-1, reduced, 0.03 min 1, oxidized) [Gallus gallus]; 4-Methylnitrobenzene sulfonate (sensitivity to inactivation depends on redox state of enzyme, Kinact: 0.178 min-1, reduced, 0.028 min 1, oxidized) [Gallus gallus]; 99% inactivation after air-oxidation, various sulfhydryl-directed agents [Gallus gallus]
Subunits: amino acid composition [Gallus gallus]
pH optimum: 8.2 (enzyme assay at) [Gallus gallus]
Temperature optimum: 30 °C [Gallus gallus]

Weber, T.; Bach, T.J. Partial purification and characterization of membrane-associated 3-hydroxy-3-methylglutaryl coenzyme A lyase from radish seedlings (1993), Z. Naturforsch. C, 48, 444-450.
Organisms: Raphanus sativus
Protein: radish
Natural substrates and products: (S)-3-Hydroxy-3-methylglutaryl-CoA -> ? (involved in regulation of isoprenoid pathway)
Substrates and products: 3-hydroxy-3-methylglutaryl-CoA -> acetoacetate + acetyl-CoA
Metals and ions: Bivalent cations
KM: 0.04 mM for hydroxymethylglutaryl-CoA
Specific activity: 0.0098 µmol/min/mg
Localisation: membrane
Source tissue: seedling
Molecular weight: 70000 Da (gel filtration)
pH optimum: 8
Thermal stability: 30 °C (rapidly inactivated above)
Stability: extremely unstable
Storage: -80°C, several weeks

Mitchell, G.A.; Robert, M.F.; Hruz, P.W.; Wang, S.; Fontaine, G.; Behnke, C.E.; Mende-Mueller, L.M.; Schappert, K.; Lee, C.; Gibson, K.M.; Miziorko, H.M. 3-Hydroxy-3-methylglutaryl coenzyme A lyase (HL) (1993), J. Biol. Chem., 268, 4376-4381.
Organisms: Gallus gallus, Homo sapiens
Protein: chicken [Gallus gallus]
Reaction and mechanism: (S)-3-Hydroxy-3-methylglutaryl-CoA = acetyl-CoA + acetoacetate (identification of functionally important S69) [Homo sapiens]
Localisation: mitochondrion (matrix) [Gallus gallus, Homo sapiens]
Subunits: x * 31600, estimated from nucleotide sequence [Homo sapiens]
Molecular weight: 31600 Da (x * 31600, estimated from nucleotide sequence) [Homo sapiens]
Cloning: nucleotide sequence [Gallus gallus]; nucleotide sequence, identification of a 2-base pair deletion in S69 codon of enzyme-deficient patients [Homo sapiens]
Application: medicine (genetically heterogeneous deficiency, participation of S69 codon 2-base pair deletion in some cases) [Homo sapiens]

Roberts, J.R.; Narasimhan, C.; Hruz, P.W.; Mitchell, G.A.; Miziorko, H.M. 3-Hydroxy-3-methylglutaryl-CoA lyase: expression and isolation of the recombinant human enzyme and investigation of a mechanism for regulation of enzyme activity (1994), J. Biol. Chem., 269, 17841-17846.
Organisms: Homo sapiens
Protein: recombinant enzyme
Reaction and mechanism: (S)-3-Hydroxy-3-methylglutaryl-CoA = acetyl-CoA + acetoacetate (identification of reactive cysteines, possibly regulatory mechanism via thiol/disulfide exchange)
Substrates and products: 3-hydroxy-3-methylglutaryl-CoA -> acetoacetate + acetyl-CoA
Metals and ions: Mg2+; Mn2+
Inhibitors (-): C323 involved in intersubunit cross-linking upon oxidative inactivation, thiol-disulfide exchange mechanism
KM: 0.024 mM for hydroxymethylglutaryl-CoA (wild-type); 0.045 mM for hydroxymethylglutaryl-CoA (C323S mutant)
Specific activity: 159 µmol/min/mg (wild-type); 348 µmol/min/mg (C323S mutant)
Subunits: x * 31600, estimated from nucleotide sequence; C323 involved in intersubunit cross-linking upon oxidative inactivation
Molecular weight: 31600 Da (x * 31600, estimated from nucleotide sequence)
Cloning: expressed in Escherichia coli; overexpression of wild-type enzyme and synthetic C323 mutant
Purification: recombinant wild-type enzyme and C323S mutant

Wanders, R.J.A.; Schutgens, R.B.H.; Zoeters, P.H.M. 3-Hydroxy-3-methylglutaryl-CoA lyase in human skin fibroblasts: study of its properties and deficient activity in 3-hydroxy-3-methylglutaric aciduria patients using a simple spectrophotometric method (1988), Clin. Chim. Acta, 171, 95-102.
Organisms: Homo sapiens
Metals and ions: Bivalent cations (required)
Activators (+): thiols (dithiothreitol or cysteine or mercaptoethanol)
Specific activity: enzyme activities from various enzyme deficiency patients and control individuals; 0.022 µmol/min/mg (at optimal pH)
Source tissue: fibroblast (skin, cultured)
pH optimum: 9.25
pH range: 8-11 (low activity below pH 8, discussion of kinetic data measured at lower pH)
Storage: -80°C, potassium phosphate buffer, pH 7.4, at least 6 months

Narasimhan, C.; Miziorko, H.M. Pseudomonas mevalonii 3-hydroxy-3-methylglutaryl-CoA lyase: characterization of the isolated recombinant protein and investigation of the enzyme's cation requirements (1992), Biochemistry, 31, 11224-11230.
Organisms: Pseudomonas mevalonii
Protein: recombinant enzyme
Substrates and products: 3-hydroxy-3-methylglutaryl-CoA -> acetoacetate + acetyl-CoA
Metals and ions: Bivalent cations (stimulate); Cu2+ (tightly bound, stoichiometry)
Inhibitors (-): EDTA (not); o-phenanthroline (not m-Phenanthroline, probably acts as metal chelator)
KM: 0.02 mM for hydroxymethylglutaryl-CoA (wild-type)
Specific activity: 70 µmol/min/mg
Subunits: x * 32000, SDS-PAGE
Molecular weight: 32000 Da (x * 32000, SDS-PAGE)
pH optimum: 8.2 (enzyme assay at)
Temperature optimum: 30 °C (enzyme assay at)
Stability: extremely unstable, even in presence of glycerol
Storage: -80°C, phosphate buffer, pH 7.2, 20% glycerol, several weeks
Purification: overexpressed in Escherichia coli, immunoreaction with avian liver enzyme antibodies

Tuinstra, R.L.; Burgner, J.W.2nd.; Miziorko, H.M. Investigation of the oligomeric status of the peroxisomal isoform of human 3-hydroxy-3-methylglutaryl-CoA lyase (2002), Arch. Biochem. Biophys., 408, 286-294.
Organisms: Homo sapiens
Natural substrates and products: last step in ketogenesis
Substrates and products: (S)-3-Hydroxy-3-methylglutaryl-CoA -> Acetyl-CoA + acetoacetate
Activators (+): dithiothreitol (8fold stimulation at 5 mM)
Specific activity: 107 µmol/min/mg (C323S mutant); 114 µmol/min/mg (wild-type)
Localisation: peroxisome
Variants: C323S (shows less dithiothreitol activation than wild-type enzyme)
Subunits: dimer (crosslinking experiments with dibromopopanone); tetramer (analytical ultracentrifugation, enzyme exists as a mixture of dimers and tetramers)

Tuinstra, R.L.; Wang, C.Z.; Mitchell, G.A.; Miziorko, H.M. Evaluation of 3-hydroxy-3-methylglutaryl-coenzyme A lyase arginine-41 as a catalytic residue: Use of acetyldithio-coenzyme A to monitor product enolization (2004), Biochemistry, 43, 5287-5295.
Organisms: Homo sapiens
Natural substrates and products: last step in ketogenesis
Substrates and products: (S)-3-Hydroxy-3-methylglutaryl-CoA -> Acetyl-CoA + acetoacetate
Metals and ions: Mg2+ (required, Km wild-type enzyme: 0.2mM, Km R41Q mutant: 0.088 mM)
Inhibitors (-): acetoacetate; acetyldithio-CoA
Ki: 0.021 mM for acetoacetate; 0.17 mM for acetyldithio-CoA
KM: 48 mM for (S)-3-hydroxy-3-methylglutaryl-CoA (wild-type); 62 mM for (S)-3-hydroxy-3-methylglutaryl-CoA (R41Q mutant)
kcat: 0.0004 s-1 for (S)-3-hydroxy-3-methylglutaryl-CoA (R41Q mutant)
Variants: D42A (4fold decrease in proton exchange); H233A (10fold decrease in proton exchange); R41M (lower activity than R41Q mutant); R41Q (mutation leads to human HMG-CoA lyase deficiency)

Casals, N.; Gomez-Puertas, P.; Pie, J.; Mir, C.; Roca, R.; Puisac, B.; Aledo, R.; Clotet, J.; Menao, S.; Serra, D.; Asins, G.; Till, J.; Elias-Jones, A.C.; Cresto, J.C.; Chamoles, N.A.; Abdenur, J.E.; Mayatepek, E.; Besley, G.; Valencia, A.; Hegardt, F.G. Structural (betaalpha)8 TIM barrel model of 3-hydroxy-3-methylglutaryl-coenzyme A lyase (2003), J. Biol. Chem., 278, 29016-29023.
Organisms: Homo sapiens
Natural substrates and products: last step in ketogenesis
Substrates and products: (S)-3-Hydroxy-3-methylglutaryl-CoA -> Acetyl-CoA + acetoacetate
KM: 3.1 mM for (S)-3-hydroxy-3-methylglutaryl-CoA (37°C, pH 7.5, wild type); 6.6 mM for (S)-3-hydroxy-3-methylglutaryl-CoA (37°C, pH 7.5, D204N mutant)
Source tissue: fibroblast; lymphocyte
Variants: D204N (reduced catalytic efficiency, mutation causes 3-hydroxy-3-methylgluratic aciduria in vivo); S201Y (no catalytic efficiency, mutation causes 3-hydroxy-3-methylgluratic aciduria in vivo); S75R (no catalytic efficiency, mutation causes 3-hydroxy-3-methylgluratic aciduria in vivo)
Cloning: expressed in Escherichia coli

Ashmarina, L.I.; Pshezhetsky, A.V.; Branda, S.S.; Isaya, G.; Mitchell, G.A. 3-Hydroxy-3-methylglutaryl coenzyme A lyase: targeting and processing in peroxisomes and mitochondria (1999), J. Lipid Res., 40, 70-75.
Organisms: Homo sapiens
Protein: normal and patients with Zellweger syndrome
Natural substrates and products: last step in ketogenesis
Substrates and products: (S)-3-Hydroxy-3-methylglutaryl-CoA -> Acetyl-CoA + acetoacetate
Localisation: mitochondrion; peroxisome (no activity in lymphoblasts of Zellweger patients)
Molecular weight: 31000 Da (mitochondrial enzyme, SDS-PAGE); 33000 Da (peroxisomal enzyme, SDS-PAGE)
Names used: HL

Miziorko, H.M.; Narasimhan, C. Pseudomonas mevalonii 3-hydroxy-3-methylglutaryl-CoA lyase (2000), Methods Enzymol., 324, 139-149.
Organisms: Pseudomonas mevalonii
Natural substrates and products: last step in ketogenesis
Substrates and products: (S)-3-Hydroxy-3-methylglutaryl-CoA => Acetyl-CoA + acetoacetate
Metals and ions: Cu2+ (tightly bound to the enzyme); Mg2+ (increases activity at millimolar concentrations); Mn2+ (increases activity at micromolar concentrations)
Activators (+): dithiothreitol (activates 2fold at 5 mM)
Inhibitors (-): (R)-3-hydroxy-3-methylglutaryl-CoA; 1,10-phenanthroline (43% activity after 4 h at 4 mM)
KM: 0.02 mM for (S)-3-hydroxy-3-methylglutaryl-CoA (pH 8.2, 30°C, recombinant enzyme)
Specific activity: 70 µmol/min/mg
Molecular weight: 64000 Da (calculated from Stokes' radius)
Storage: -80°C, retains full activity for several months in phosphate buffer containing 20% glycerol at pH 7.2

Puisac, B.; Lopez-Vinas, E.; Moreno, S.; Mir, C.; Perez-Cerda, C.; Menao, S.; Lluch, D.; Pie, A.; Gomez-Puertas, P.; Casals, N.; Ugarte, M.; Hegardt, F.; Pie, J. Skipping of exon 2 and exons 2 plus 3 of HMG-CoA lyase (HL) gene produces the loss of beta sheets 1 and 2 in the recently proposed (beta-alpha)8 TIM barrel model of HL (2005), Biophys. Chem., 115, 241-245.
Organisms: Homo sapiens
Protein: Spanish patients with the Mediterranean nonsense mutation G109T. The mutation can produce aberrant splicing with three mRNA variants: one of the expected size, the second with deletion of exon 2, and the third with deletion of exons 2 and 3
Variants: G109T (Spanish patients with the Mediterranean nonsense mutation G109T. The mutation can produce aberrant splicing with three mRNA variants: one of the expected size, the second with deletion of exon 2, and the third with deletion of exons 2 and 3)
Names used: HMG-CoA lyase

Fu, Z.; Runquist, J.A.; Forouhar, F.; Hussain, M.; Hunt, J.F.; Miziorko, H.M.; Kim, J.J. Crystal structure of human HMG-CoA lyase: Insights into catalysis and the molecular basis for hydroxymethylglutaric aciduria (2005), J. Biol. Chem., 281, 7526-7532.
Organisms: Homo sapiens
Substrates and products: (S)-3-Hydroxy-3-methylglutaryl-CoA -> Acetyl-CoA + acetoacetate
Metals and ions: identification of His233, His235, ASp42, and Asn275 as metal-binding ligands
Inhibitors (-): 3-hydroxyglutaryl-CoA (competitive; competitive inhibitor)
Localisation: mitochondrion
Variants: D204N (decreased activity); D42A (exhibits catalytic rates diminished by 130000fold); D42H (decreased activity); E279K (unstable recombinant protein); H233A (exhibits catalytic rates diminished by 6400fold); H233R (decreased activity); R41Q (decreased activity); S201Y (no activity); S75R (no activity)
Subunits: hexamer (X-ray crystallography, the hexamer consists of three dimers which are supposed to be the physiological enzyme form in solution)
Molecular weight: 32000 Da (SDS-PAGE)
Crystal structure: crystal structure at 2.1 A resolution of the recombinant mitochondrial HMG-CoA lyase containing a bound activator cation and 3-hydroxyglutarate. For crystallization experiments, the enzyme is diluted to 5 6 mg/ml. The competitive inhibitor hydroxyglutaryl-CoA is added to the diluted protein at about 1mM concentration. The inhibitor is necessary for generation of uniform diffraction quality crystals. Crystals sufficient for X-ray studies are obtained using an equilibration buffer of 0.1 M Hepes, pH 7.5, 60 mM MgCl2,and 15% polyethylene glycol 8K. The enzyme is mixed 1:1 with the equilibration buffer using sitting drop trays at 19°C. Crystals belong to the monoclinic space group C2 with unit cell parameters a = 197.0 A, b = 117.1 A, c = 86.8 A, and beta = 112.5°. Six monomers are found in the asymmetric unit; sitting drop vapour diffusion method with 0.1 M HEPES, pH 7.5, 60 mM MgCl2, and 15% polyethylene glycol 8K
Cloning: expressed in Escherichia coli
Purification: Q-Sepharose column chromatography, phenyl-agarose column chromatography, and Superose 12 column chromatography
Names used: 3-hydroxy-3-methylglutarate-CoA lyase; HMG-CoA lyase

Forouhar, F.; Hussain, M.; Farid, R.; Benach, J.; Abashidze, M.; Edstrom, W.C.; Vorobiev, S.M.; Xiao, R.; Acton, T.B.; Fu, Z.; Kim, J.J.; Miziorko, H.M.; Montelione, G.T.; Hunt, J.F. Crystal structures of two bacterial Hmg-CoA lyases suggest a common catalytic mechanism among a family of TIM-barrel metalloenzymes cleaving carbon-carbon bonds (2005), J. Biol. Chem., 281, 7533-7545.
Organisms: Bacillus subtilis, Brucella melitensis
Protein: yngG (O34873) [Bacillus subtilis]; BMEI1926 (Q8YEF2) [Brucella melitensis]
Substrates and products: (S)-3-Hydroxy-3-methylglutaryl-CoA -> Acetyl-CoA + acetoacetate [Bacillus subtilis, Brucella melitensis]
Metals and ions: Mg2+ (can replace Mn2+ required for activity) [Bacillus subtilis, Brucella melitensis]; Mn2+ (required for activity) [Bacillus subtilis, Brucella melitensis]; reaction mechanism involves an invariant Asp-Arg-Glu (DRE)triplet. The Asp ligates the divalent cation, the Arg probably stabilizes charge accumulation in the enolate intermediate, and the Glu maintains the precise structural alignment of the Asp and Arg [Bacillus subtilis, Brucella melitensis]
Variants: A252A (decreased Km relative to the wild type enzyme) [Brucella melitensis]; C238A (increased Km relative to the wild type enzyme) [Brucella melitensis]; C238S (decreased Km relative to the wild type enzyme) [Brucella melitensis]; C240A (increased Km relative to the wild type enzyme) [Bacillus subtilis]; C240S (decreased Km relative to the wild type enzyme) [Bacillus subtilis]; D14E (decreased Km relative to the wild type enzyme) [Brucella melitensis]; D16E (decreased Km relative to the wild type enzyme) [Bacillus subtilis]; D16N (decreased Km relative to the wild type enzyme) [Bacillus subtilis]; D176A (increased Km relative to the wild type enzyme) [Brucella melitensis]; D178A (increased Km relative to the wild type enzyme) [Bacillus subtilis]; D254A (decreased Km relative to the wild type enzyme) [Bacillus subtilis]; E11D (decreased Km relative to the wild type enzyme) [Bacillus subtilis]; E253A (decreased Km relative to the wild type enzyme) [Bacillus subtilis]; E44A (increased Km relative to the wild type enzyme) [Brucella melitensis]; E46A (increased Km relative to the wild type enzyme) [Bacillus subtilis]; E9D (decreased Km relative to the wild type enzyme) [Brucella melitensis]; H205A (increased Km relative to the wild type enzyme) [Brucella melitensis]; H205D (increased Km relative to the wild type enzyme) [Brucella melitensis]; H205R (decreased Km relative to the wild type enzyme) [Brucella melitensis]; H207A (increased Km relative to the wild type enzyme) [Bacillus subtilis]; H207D (increased Km relative to the wild type enzyme) [Bacillus subtilis]; H207R (decreased Km relative to the wild type enzyme) [Bacillus subtilis]; K297S (increased Km relative to the wild type enzyme) [Bacillus subtilis]; R13Q (increased Km relative to the wild type enzyme) [Brucella melitensis]; R15Q (increased Km relative to the wild type enzyme) [Bacillus subtilis]; V251A (decreased Km relative to the wild type enzyme) [Brucella melitensis]
Subunits: dimer (static light scattering, crystal contains two dimers forming a pseudotetramer per asymmetric unit) [Bacillus subtilis, Brucella melitensis]
Crystal structure: hanging drop vapour diffusion method with 19% (w/v) PEG 3350, 200 mM CaCl2, 10 mM dithiothreitol [Brucella melitensis]; hanging drop vapour diffusion method with 22.5% (w/v) PEG 3350, 210 mM sodium iodide, 5 mM EDTA, 10 mM dithiothreitol [Bacillus subtilis]; hanging-drop vapour diffusion method [Bacillus subtilis, Brucella melitensis]
Cloning: expression in Escherichia coli [Bacillus subtilis, Brucella melitensis]
Purification: nickel-nitrilotriacetic acid column chromatography and Superdex 75 gel filtration [Bacillus subtilis, Brucella melitensis]
Application: medicine (mutations in this enzyme cause a human autosomal recessive disorder called primary metabolic aciduria) [Bacillus subtilis, Brucella melitensis]
Names used: 3-hydroxy-3-methylglutarate-CoA lyase [Bacillus subtilis, Brucella melitensis]; HMG-CoA lyase [Bacillus subtilis, Brucella melitensis]; HMG-CoA lyase (belongs to the family of DRE-TIM metallolyases) [Bacillus subtilis, Brucella melitensis]

Cardoso, M.L.; Rodrigues, M.R.; Leao, E.; Martins, E.; Diogo, L.; Rodrigues, E.; Garcia, P.; Rolland, M.O.; Vilarinho, L. The E37X is a common HMGCL mutation in Portuguese patients with 3-hydroxy-3-methylglutaric CoA lyase deficiency (2004), Mol. Genet. Metab., 82, 334-338.
Organisms: Homo sapiens
Protein: E37X is a common HMGCL mutation in Portuguese patients with 3-hydroxy-3-methylglutaric CoA lyase deficiency
Variants: E37X (E37X is a common HMGCL mutation in Portuguese patients with 3-hydroxy-3-methylglutaric CoA lyase deficiency)
Names used: HMGCL

Al-Sayed, M.; Imtiaz, F.; Alsmadi, O.A.; Rashed, M.S.; Meyer, B.F. Mutations underlying 3-hydroxy-3-methylglutaryl CoA lyase deficiency in the Saudi population (2006), BMC Med. Genet., 7, 86.
Organisms: Homo sapiens
Substrates and products: (S)-3-Hydroxy-3-methylglutaryl-CoA -> Acetyl-CoA + acetoacetate
Source tissue: blood
Variants: R41Q (missense mutation causing 3-hydroxy-3-methylglutaric aciduria)
Names used: 3-hydroxy-3-methylglutarate-CoA lyase; HMGCL

Mir, C.; Lopez-Vinas, E.; Aledo, R.; Puisac, B.; Rizzo, C.; Dionisi-Vici, C.; Deodato, F.; Pie, J.; Gomez-Puertas, P.; Hegardt, F.G.; Casals, N. A single-residue mutation, G203E, causes 3-hydroxy-3-methylglutaric aciduria by occluding the substrate channel in the 3D structural model of HMG-CoA lyase (2006), J. Inherit. Metab. Dis., 29, 64-70.
Organisms: Homo sapiens
Protein: HMGCL (P35914) (mitochondrial precursor)
Substrates and products: (S)-3-Hydroxy-3-methylglutaryl-CoA -> Acetyl-CoA + acetoacetate
Specific activity: 9.5 µmol/min/mg (wild type enzyme, at 37°C)
Variants: G203E (the mutation causes 3-hydroxy-3-methylglutaric aciduria, it has less than 0.02% of the wild type enzyme activity)
Cloning: expressed in Escherichia coli JM105 cells
Names used: 3-hydroxy-3-methylglutarate-CoA lyase; HMG-CoA lyase; HMGL

Carrasco, P.; Menao, S.; Lopez-Vinas, E.; Santpere, G.; Clotet, J.; Sierra, A.Y.; Gratacos, E.; Puisac, B.; Gomez-Puertas, P.; Hegardt, F.G.; Pie, J.; Casals, N. C-terminal end and amino acid Lys48 in HMG-CoA lyase are involved in substrate binding and enzyme activity (2007), Mol. Genet. Metab., 91, 120-127.
Organisms: Homo sapiens
Protein: HMGCL (P35914)
Substrates and products: (S)-3-Hydroxy-3-methylglutaryl-CoA -> Acetyl-CoA + acetoacetate
KM: 0.058 mM for (S)-3-hydroxy-3-methylglutaryl-CoA (deletion mutant Mut15, at 37°C); 0.07 mM for (S)-3-hydroxy-3-methylglutaryl-CoA (wild type enzyme, at 37°C)
Specific activity: 0.03 µmol/min/mg (recombinant deletion mutant Mut15, at 37°C); 0.22 µmol/min/mg (recombinant deletion mutant Mut12, at 37°C); 1.13 µmol/min/mg (recombinant deletion mutant Mut3, at 37°C); 1.2 µmol/min/mg (recombinant deletion mutant Mut6, at 37°C); 1.27 µmol/min/mg (recombinant deletion mutant Mut9, at 37°C); 1.29 µmol/min/mg (recombinant wild type enzyme, at 37°C)
Localisation: mitochondrion
Variants: K48N (the mutation causes 3-hydroxy-3-methylglutaric aciduria, shows less than 2% of wild type HMG-CoA lyase activity); the deletion mutant Mut15 (last 15 C-terminal residues deleted) shows less than 2% specific activity, the deletion mutant Mut12 (last 12 C-terminal residues deleted) shows 17% specific activity, the deletion mutant Mut9 (last 9 C-terminal residues deleted) shows 99% specific activity, the deletion mutant Mut6 (last 6 C-terminal residues deleted) shows 93% specific activity, the deletion mutant Mut3 (last 3 C-terminal residues deleted) shows 88% specific activity, compared to the wild type enzyme, respectively
Cloning: expressed in Escherichia coli BL21 cells
Purification: glutathione Sepharose column chromatography
Names used: 3-hydroxy-3-methylglutarate-CoA lyase; HMG-CoA lyase

Pie, J.; Lopez-Vinas, E.; Puisac, B.; Menao, S.; Pie, A.; Casale, C.; Ramos, F.J.; Hegardt, F.G.; Gomez-Puertas, P.; Casals, N. Molecular genetics of HMG-CoA lyase deficiency (2007), Mol. Genet. Metab., 92, 198-209.
Organisms: Homo sapiens
Protein: HMGCL (P35914)
Substrates and products: (S)-3-Hydroxy-3-methylglutaryl-CoA -> Acetyl-CoA + acetoacetate
Metals and ions: Mg2+ (required for activity); Mn2+ (required for activity)
Localisation: mitochondrion; peroxisome
Source tissue: fibroblast; kidney; liver
Variants: D204N (lack of enzymatic activity); D42H (lack of enzymatic activity); E279K (lack of enzymatic activity); G203E (lack of enzymatic activity); H233R (lack of enzymatic activity); K48N (lack of enzymatic activity); L263P (lack of enzymatic activity); R41Q (lack of enzymatic activity); S201Y (lack of enzymatic activity); S75R (lack of enzymatic activity); V70L (lack of enzymatic activity)
Molecular weight: 31500 Da (SDS-PAGE, mitochondrial enzyme); 34100 Da (SDS-PAGE, peroxisomal enzyme)
pH optimum: 9
pI: 6.2 (mitochondrial enzyme, isoelectric focusing); 7.6 (peroxisomal enzyme, isoelectric focusing)
Oxidation stability: the enzyme is sensitive to oxidation, showing higher activity in reducing conditions
Names used: 3-hydroxy-3-methylglutarate-CoA lyase; HMG-CoA lyase